Regulated entity: KAT2A
Type: protein
Organism: Homo sapiens
Identifier: Q92830
Protein name: Histone acetyltransferase KAT2A

Curated causal relations that act on it:
CDK4 (Cyclin-dependent kinase 4) up-regulates the activity of KAT2A by phosphorylation at Thr272 (LNYWKLEtPAQFRQR), Ser372 (EEIYGANsPIWESGF).
  Evidence (PMID 32827753; Homo sapiens): Cdk4 phosphorylation on GCN5 augments the acetyltransferase catalytic activity of GCN5, by increasing maximal velocity (V ), whereas the Michaelis-Menten constant for Acetyl-CoA binding was unaffected. Cdk4 phosphorylation on GCN5 augments the acetyltransferase catalytic activity of GCN5, by increasing maximal velocity (V max ), whereas the Michaelis-Menten constant for Acetyl-CoA binding was unaffected.
  Evidence (PMID 24870244): Activated cyclin D1-Cdk4 kinase phosphorylates and activates GCN5 GCN5 T272A/S372A (AA) phosphorylation by cyclin D1-CDK4 kinase is diminished compared to GCN5 wild-type (WT)

CyclinD/CDK4 (complex: CDK4, CCND1) up-regulates the activity of KAT2A by phosphorylation at Ser372 (EEIYGANsPIWESGF), Thr272 (LNYWKLEtPAQFRQR).
  Evidence (PMID 24870244): Activated cyclin D1-Cdk4 kinase phosphorylates and activates GCN5 GCN5 T272A/S372A (AA) phosphorylation by cyclin D1-CDK4 kinase is diminished compared to GCN5 wild-type (WT)